Arhgap27 (MGI:MGI:1916903)
GO-CAM causal activity model. Organism: Mus musculus.

Annotated activities:
- Arhgap27 has GTPase activator activity [sequence orthology: GO_REF:0000008]
- Arhgap27 acts causally upstream of or within receptor-mediated endocytosis [sequence orthology: GO_REF:0000008]
Other statements:
- Arhgap27 (located in endosome) [sequence orthology: GO_REF:0000008]